PXR1 (SGD:S000003512)
GO-CAM causal activity model. Organism: Saccharomyces cerevisiae S288C.

Annotated activities:
- PXR1 has enzyme activator activity; input PRP43 [mutant phenotype: PMID 24823796]
- PXR1 acts in box C/D sno(s)RNA 3'-end processing [mutant phenotype: PMID 12107183]
- PXR1 acts in negative regulation of telomere maintenance via telomerase [physical interaction: PMID 14977919]
- PXR1 has telomerase inhibitor activity [mutant phenotype: PMID 14977919]
Other statements:
- PXR1 (located in nucleolus) [direct assay: PMID 12107183]
- PXR1 (located in nucleoplasm) [direct assay: PMID 12107183]